Enzyme: Musk
Organism: Rattus norvegicus
Source: iPTMnet
Note: the organism is that of the substrates

Substrates (phosphorylation sites) (1):
- Musk (muscle associated receptor tyrosine kinase): Y754 (UniProt); PMID 20603078
